Caption: Pathway of ethylene synthesis and reduction in its level through substrate mobilization. S-AdoMet or SAM, S-adenosylmethionine; MTA, Methylthioadenosine; ACC, 1-aminocyclopropane-1-carboxylic acid.
Paper: Molecular Biology in the Improvement of Biological Nitrogen Fixation by Rhizobia and Extending the Scope to Cereals. Ravinder K. Goyal, et al. Microorganisms. 2021 Jan;9(1):125. PMC7825764, Figure 1
Pathway figure: Pathway of ethylene synthesis and reduction in its level through substrate mobilization
